Organism: Homo sapiens

Regulation collected from pathway and interaction resources:
AR (Androgen receptor) regulates transcription of [this gene product] [HTRIdb; PMID 20610535]
FOXP3 (Forkhead box protein P3) regulates transcription of [this gene product] [HTRIdb; PMID 20554955]
NR1I2 (Nuclear receptor subfamily 1 group I member 2) induces transcription of [this gene product] [HTRI, HTRIdb, DoRothEA confidence D; PMID 19129222]

Intercellular roles and location: intracellular, transmembrane

Target: TMEM50A
Identifier: O95807
Protein name: Transmembrane protein 50A